A KEGG ortholog group

The ortholog described above: DNA repair RAD52-like protein 2, chloroplastic
KEGG ortholog K26558
Symbol: RAD52-2

Genes in model organisms
- Arabidopsis thaliana (thale cress): RAD52-2
- Oryza sativa japonica (Japanese rice): 4334803, 4347552
